One subsystem of Bordbar2011_TissueSpecific-Hepatocyte_MetabolicNetwork (BioModels MODEL1111070001), a genome-scale metabolic model of Homo sapiens: 1 reaction and 1 gene.

1. triacylglycerol hydrolase, human hepatocyte
   H2O + 0.001 triglyceride, hepatocyte → 0.001 1,2-Diacylglycerol, human hepatocyte + 0.001 Average fatty acid, human hepatocyte + H+  (cytoplasm)
   Genes: NM_001807.3

Subsystem: Triglycerol Degradation